probable ferredoxin (PA2297)

Organism: Pseudomonas aeruginosa PAO1
Location: Unknown
Specific function: iron-sulfur cluster binding

Gene Ontology
Function: iron-sulfur cluster binding